Curated chemical-gene interactions, Comparative Toxicogenomics Database
Organism: Homo sapiens

Interactions in context:
- the compound analog binds to and results in increased activity of TP53 protein mutant form (PMID 15998635)

Compound: maleimide (MeSH C043592)
